Organism: Homo sapiens

Regulation collected from pathway and interaction resources:
1. NDP (Norrin) activates [this gene product] [BioGRID, CellTalkDB, EMBRACE, Fantom5, HINT, HPMR, InnateDB, Ramilowski2015, SPIKE, Wang, connectomeDB2020, iTALK; PMID 15035989, 17955262, 19837033, 26158506, 21856951, 20427659, 23180781, 24186977]
2. WNT5A (Protein Wnt-5a) activates [this gene product] [CellCall, CellChatDB, CellTalkDB, EMBRACE, Fantom5, HPMR, Ramilowski2015, SIGNOR, SignaLink3, Wang, connectomeDB2020, iTALK; PMID 10990458, 16602827, 23331499]
3. WNT2B (Protein Wnt-2b) activates [this gene product] [CellCall, CellTalkDB, InnateDB, LRdb, Wang, connectomeDB2020; PMID 24032637, 21856951]
4. WNT7B (Protein Wnt-7b) activates [this gene product] [CellCall, CellTalkDB, LRdb, NetPath, Wang, connectomeDB2020; PMID 24032637, 15923619]
5. MYOC (Myocilin) acts on [this gene product] [Cellinker, EMBRACE, Fantom5, Ramilowski2015, connectomeDB2020, iTALK, talklr; PMID 19188438]
6. RSPO2 (R-spondin-2) inhibits [this gene product] [SIGNOR; PMID 22575959]
7. WNT1 (Proto-oncogene Wnt-1) activates [this gene product] [CellCall, Wang, connectomeDB2020; PMID 28733458]
8. WNT2 (Protein Wnt-2) activates [this gene product] [CellCall, CellTalkDB, LRdb, Wang, connectomeDB2020; PMID 24032637]
9. WNT3A (Protein Wnt-3a) activates [this gene product] [NetPath, Wang; PMID 19020754]
10. WNT6 (Protein Wnt-6) activates [this gene product] [CellCall, CellTalkDB, Wang; PMID 31618077]
11. WNT8A (Protein Wnt-8a) activates [this gene product] [CellCall, Wang, connectomeDB2020; PMID 28733458]
12. WNT9A (Protein Wnt-9a) activates [this gene product] [CellCall, Wang, connectomeDB2020; PMID 28733458]
13. WNT9B (Protein Wnt-9b) activates [this gene product] [CellCall, Wang, connectomeDB2020; PMID 28733458]
14. ZNRF3 (E3 ubiquitin-protein ligase ZNRF3) inhibits [this gene product] [KEGG-MEDICUS, SIGNOR; PMID 22575959]
15. Signalling regulators without a cited paper, each inhibits [this gene product]: RNF43 [KEGG-MEDICUS]; SFRP1, SFRP2, SFRP4, SFRP5 [Wang]
16. Signalling regulators without a cited paper, each activates [this gene product]: ROR1, ROR2, RYK [CellChatDB-cofactors]; WNT10A, WNT10B, WNT16, WNT3, WNT4, WNT7A, WNT8B [Wang]; WNT11, WNT5B [CellCall, CellChatDB, Wang]
17. E2F4 (Transcription factor E2F4) regulates transcription of [this gene product] [HTRIdb; PMID 17531812]
18. SPI1 (Transcription factor PU.1) induces transcription of [this gene product] [NTNU.Curated; PMID 17008382]
19. hsa-miR-199a-5p targets the mRNA of [this gene product] [miRTarBase; PMID 23764775]
20. hsa-miR-2467-3p targets the mRNA of [this gene product] [miRTarBase; PMID 37575527]
21. hsa-miR-493-3p targets the mRNA of [this gene product] [miRTarBase; PMID 22057916]
22. Binding partners, no direction known: ARRB2 [CancerCellMap, Cui2007, HPRD, NetPath, SPIKE, Wang; PMID 12958364]; DLG1 [Cui2007, HPRD, Wang; PMID 12067714]; DLG4 [Cui2007, HPRD, SPIKE, Wang; PMID 12067714]; [this gene product] [HINT, NetPath; PMID 14688793, 26158506, 26227961, 28546512, 20802536]; MAGI3 [CancerCellMap, Cui2007, HPRD, Wang; PMID 15195140]

Intercellular roles and location: adhesion, cell surface, extracellular, intracellular, matrix adhesion, plasma membrane, plasma membrane transmembrane, receptor, transmembrane
SIGNOR pathways: Acute Myeloid Leukemia
NetPath pathways: Wnt
SignaLink pathways: WNT

Target: FZD4
Identifier: Q9ULV1
Protein name: Frizzled-4